An enzyme class
Reactions measured:
- H2O + Ala-4-methylcoumaryl-7-amide <-> L-Alanine + 7-Amino-4-methylcoumarin
- H2O + Met-4-methylcoumaryl-7-amide <-> L-Methionine + 7-Amino-4-methylcoumarin
- H2O + Lys-4-methylcoumaryl-7-amide <-> L-Lysine + 7-Amino-4-methylcoumarin
- H2O + Leu-4-methylcoumaryl-7-amide <-> L-Leucine + 7-Amino-4-methylcoumarin
- H2O + Phe-4-methylcoumaryl-7-amide <-> L-Phenylalanine + 7-Amino-4-methylcoumarin

EC 3.4.11.14, cytosol alanyl aminopeptidase (SABIO-RK enzyme)
Other names: arylamidase; aminopolypeptidase; thiol-activated aminopeptidase; human liver aminopeptidase; puromycin-sensitive aminopeptidase; soluble alanyl aminopeptidase; cytosol aminopeptidase III; alanine aminopeptidase
Class: Hydrolases > Acting on peptide bonds (peptide hydrolases) > Aminopeptidases